iprodione
Caenorhabditis elegans, Comparative Toxicogenomics Database, MeSH C033148

Effects on cell and tissue processes:
- iprodione results in decreased hatching, in Ovum (PMID 26987796)
